Regulatory module: Module M56.18: response to temperature stimulus
Species: Escherichia coli str. K-12 substr. MG1655
Database: Abasy Atlas
Enriched processes: response to temperature stimulus (GO:0009266, q = 2.1e-02)
Method: natural decomposition of the regulatory network into locally independent modules

Genes:
- envY: EnvY DNA-binding transcriptional activator
